MNXR171558: reaction in the MetaNetX namespace

Reaction: CoA (MNXM727276) + cinerin I (MNXM736642) = (Z,S)-cinerolone (MNXM747402) + (1R,3R)-chrysanthemoyl-CoA (MNXM97357)
Mass and charge balanced.
Compounds:
- CoA (MNXM727276; chebi:57287), C21H32N7O16P3S, charge -4, SMILES CC(C)(COP(=O)([O-])OP(=O)([O-])OC[C@H]1O[C@@H](N2C=NC3=C2N=CN=C3N)[C@H](O)[C@@H]1OP(=O)([O-])[O-])[C@@H](O)C(=O)NCCC(=O)NCCS
- cinerin I (MNXM736642; chebi:3706), C20H28O3, charge 0, SMILES C/C=C\CC1=C(C)[C@@H](OC(=O)[C@@H]2[C@@H](C=C(C)C)C2(C)C)CC1=O
- (Z,S)-cinerolone (MNXM747402; chebi:143952), C10H14O2, charge 0, SMILES C/C=C\CC1=C(C)[C@@H](O)CC1=O
- (1R,3R)-chrysanthemoyl-CoA (MNXM97357; chebi:143950), C31H46N7O17P3S, charge -4, SMILES CC(C)=C[C@@H]1[C@@H](C(=O)SCCNC(=O)CCNC(=O)[C@H](O)C(C)(C)COP(=O)([O-])OP(=O)([O-])OC[C@H]2O[C@@H](N3C=NC4=C3N=CN=C4N)[C@H](O)[C@@H]2OP(=O)([O-])[O-])C1(C)C

The same reaction in each source database:
- Rhea 60756: (Z,S)-cinerolone + (1R,3R)-chrysanthemoyl-CoA = cinerin I + CoA
